D-Arginine and D-ornithine metabolism

10 reactions in ModelSEED biochemistry, ordered through shared intermediates.

1. arginine racemase (rxn00406): L-Arginine <=> D-Arginine. EC 5.1.1.9
2. D-Arginine amidinohydrolase (rxn01779): H2O + D-Arginine => Urea + D-Ornithine. EC 3.5.3.10
3. D-Ornithine:oxygen oxidoreductase (deaminating) (rxn01778): H2O + O2 + D-Ornithine => NH3 + H2O2 + 2-Oxo-5-aminovalerate. EC 1.4.3.3
4. ornithine racemase (rxn00472): Ornithine <=> D-Ornithine. EC 5.1.1.10, 5.1.1.12, 5.1.1.9; dG'0 -0.2 +/- 1.8 kcal/mol (dGPredictor)
5. D-Ornithine 4,5-aminomutase (rxn01780): D-Ornithine <=> 2,4-Diaminopentanoate. EC 5.4.3.5; dG'0 0.1 +/- 0.0 kcal/mol (openTECR)
6. D-threo-2,4-diaminopentanoate:NAD+ oxidoreductase (deaminating) (rxn02930): H2O + NAD + 2,4-Diaminopentanoate <=> NADH + NH3 + H+ + 2-Amino-4-oxopentanoate. EC 1.4.1.12; dG'0 4.8 +/- 0.0 kcal/mol (openTECR)
7. D-threo-2,4-diaminopentanoate:NADP+ oxidoreductase(deaminating) (rxn02931): H2O + NADP + 2,4-Diaminopentanoate <=> NADPH + NH3 + H+ + 2-Amino-4-oxopentanoate. EC 1.4.1.12; dG'0 4.9 +/- 2.1 kcal/mol (dGPredictor)
8. D-Arginine:oxygen oxidoreductase (deaminating) (rxn02091): H2O + O2 + D-Arginine => NH3 + H2O2 + 2-Oxo-5-guanidinopentanoate. EC 1.4.3.3
9. D-Ornithine:2-oxoglutarate aminotransferase (rxn06168): D-Ornithine + 2-Oxo acid <=> 2-Oxo-5-aminovalerate + D-Amino acid. EC 2.6.1.21
10. D-Arginine:2-oxoglutarate aminotransferase (rxn06281): D-Arginine + 2-Oxo acid <=> 2-Oxo-5-guanidinopentanoate + D-Amino acid. EC 2.6.1.21